Possible Homo sapiens genes, matched automatically to the figure's text: BMP4, SMAD6, SMAD5, SMAD1

Caption: Interaction of kisspeptin, estrogen and BMP-4 in regulation of GnRH production by GT1-7 cells. Kisspeptin stimulates GnRH production via GPR54 and its downstream signaling of the ERK pathway in GT1-7 cells. Estrogen upregulates GPR54 expression, while kisspeptin increases the expression levels of ERα/β, suggesting that the actions of estrogen and kisspeptin are mutually enhanced. Kisspeptin effects on GnRH induction were suppressed by BMP-4, by inhibiting ERK phosphorylation and GPR54 expression. On the other hand, by upregulating inhibitory Smads6/7, kisspeptin suppressed Smad1/5/8 phosphorylation and Id-1 expression induced by BMP-4 through the ALK-3/BMPRII receptor. In GT1-7 neuron cells, the axis of kisspeptin-induced GnRH production is augmented by an interaction between ERα/β and GPR54 and it is also negatively controlled by BMP-4.
Paper: Mutual interaction of kisspeptin, estrogen and bone morphogenetic protein-4 activity in GnRH regulation by GT1-7 cells. Tomohiro Terasaka, et al. Mol Cell Endocrinol. ;381(0):8-15. PMC4079587, Fig. 5
Pathway figure: Interaction of kisspeptin, estrogen and BMP-4 in regulation of GnRH production by GT1-7 cells
